Tiam1: innate immunity interactions
Curated in InnateDB. Organism: Mus musculus.

Phosphorylation of Tiam1 by Camk2a (phosphorylation reaction; Camk2a as enzyme, Tiam1 as enzyme target). protein kinase assay, PMID 10212259
Phosphorylation of Tiam1 by PRKCB (phosphorylation reaction; PRKCB as enzyme, Tiam1 as enzyme target). protein kinase assay, PMID 10212259
Phosphorylation of Tiam1 by PRKCD (phosphorylation reaction; PRKCD as enzyme, Tiam1 as enzyme target). protein kinase assay, PMID 10212259
Phosphorylation of Tiam1 by PRKCE (phosphorylation reaction; PRKCE as enzyme, Tiam1 as enzyme target). protein kinase assay, PMID 10212259
Phosphorylation of Tiam1 by PRKCA (phosphorylation reaction; PRKCA as enzyme, Tiam1 as enzyme target). protein kinase assay, PMID 10212259
Phosphorylation of Tiam1 by PRKCG (phosphorylation reaction; PRKCG as enzyme, Tiam1 as enzyme target). protein kinase assay, PMID 10212259
Phosphorylation of Tiam1 by PRKCZ (phosphorylation reaction; PRKCZ as enzyme, Tiam1 as enzyme target). protein kinase assay, PMID 10212259
Tiam1 physically interacts with Hras1 (physical interaction). coimmunoprecipitation, lymphocyte, bone marrow cell line, PMID 12134164